PMT1, Pmt1p (Saccharomyces cerevisiae S288c)
============================================

Lipid-related gene in the LIPID MAPS Proteome Database (LMP007440). Gene ID 851462. UniProt P33775.

Synonyms: -
EC Number: 2.4.1.109
KEGG pathways: Other types of O-glycan biosynthesis
GO function: dolichyl-phosphate-mannose-protein mannosyltransferase activity (IDA)
GO process: ER-associated misfolded protein catabolic process (IMP); protein O-linked mannosylation (IDA); protein exit from endoplasmic reticulum (IGI); regulation of endoplasmic reticulum unfolded protein response (IMP)
GO component: dolichyl-phosphate-mannose-protein mannosyltransferase Pmt1p-Pmt2p dimer complex (IDA); dolichyl-phosphate-mannose-protein mannosyltransferase Pmt1p-Pmt3p dimer complex (IDA); integral component of membrane (IEA)
Domains: Dolichyl-phosphate-mannose-protein mannosyltransferase 1/5; Glycosyl transferase, family 39; Glycosyltransferase 39 like; MIR_motif